# The Type III Secretion System Plant Host Cell Membrane Pore-forming HrpF (HrpF) Family (TC 1.C.65)

Transporter Classification Database family. Class 1: Channels/Pores; subclass 1.C: Pore-Forming Toxins (Proteins and Peptides). 5 transport systems.

1.C.65.1.1  The plant host cell membrane pore-forming protein of type III protein secretion systems, HrpFGram-negative bacteriaHrpF of Xanthomonas campestris pv. vesicatoria
Substrates: protein polypeptide chain
Protein: O33967 - HrpF - Xanthomonas campestris (pv. vesicatoria) - 1 TMS - Membrane / Multi-pass membrane protein
PMIDs: 11844763
Pfam: PF05819

1.C.65.1.2  The plant host membrane pore-forming translocator of type III secretion systems, PopF1 (Meyer et al., 2006)Gram-negative bacteriaPopF1 of Ralstonia solanacearum (Q8XPT2)
Substrates: protein polypeptide chain
Protein: Q8XPT2 - Secreted protein PopF1 - Ralstonia solanacearum (Pseudomonas solanacearum) - Cell membrane / Multi-pass membrane protein
PMIDs: 11823852
Pfam: PF05819

1.C.65.1.3  The plant host membrane pore-forming translocater of type III secretion systems, PopF2 (Meyer et al., 2006)Gram-negative bacteria PopF2 of Ralstonia solanacearum (Q8XRF4)
Substrates: protein polypeptide chain
Protein: Q8XRF4 - Secreted protein PopF2 - Ralstonia solanacearum (Pseudomonas solanacearum) - Cell membrane / Multi-pass membrane protein
PMIDs: 11823852
Pfam: PF05819

1.C.65.1.4  The plant host membrane pore-forming translocater of type III secretion systems, NopX (NolX)Gram-negative bacteriaNopX of Sinorhizobium fredii (Q5Y4S2)
Substrates: protein polypeptide chain
Protein: Q5Y4S2 - NopX - Rhizobium fredii - Cell membrane / Multi-pass membrane protein
Pfam: PF05819

1.C.65.2.1  The putative type III translocator, HrpKGram-negative bacteriaHrpK of Pseudomonas syringae (AAF71489)
Substrates: protein polypeptide chain
Protein: Q9L6W3 - HrpK aka Type III helper protein HrpK1 - Pseudomonas syringae (pv. tomato) - 2 TMS - Cell outer membrane
PMIDs: 10781092, 12580281, 12928499